# Scoparone
KEGG compound C09311
Also called: 6,7-Dimethoxycoumarin

## Properties
Formula: C11H10O4
Exact mass: 206.0579
Mol weight: 206.19

## Reactions
S-Adenosyl-L-methionine + Isoscopoletin <=> S-Adenosyl-L-homocysteine + Scoparone (R12843, EC 2.1.1.-)

## Pathways
Biosynthesis of various plant secondary metabolites (map00999)

## Classification
Phytochemical compounds > Phenylpropanoids > Coumarins > Coumarins

## Cross-references
CAS: 120-08-1
PubChem: 11502
ChEBI: 9055
KNApSAcK: C00002498
NIKKAJI: J5.319H
